# Transcriptional regulator URE2 (URE2, YNL229C, UniProt P23202); also called Disulfide reductase, Glutathione peroxidase

Organism: Saccharomyces cerevisiae S288C
EC: 1.8.4.-, 1.11.1.9
General function: response to aluminum ion
Specific function: Plays an important role in nitrogen catabolite repression. Down-regulates the expression of many genes involved in nitrogen utilization by inhibiting the GATA transcriptional activators GLN3 and GAT1. Under good nitrogen conditions, binds to the phosphorylated forms of GLN3 and GAT1 and sequesters them in the cytoplasm, preventing transcription of genes expressed upon nitrogen limitation. Is also an atypical glutaredoxin without a catalytical cysteine residue. Has glutathione peroxidase and thiol:disulfide oxidoreductase activities in both native and fibrillar form. Also shows insulin disulfide reductase and dehydroascorbic acid reductase (DHAR) actvites.

## Pathways
TOR signalling pathway: Rapamycin based repression (PW002514)

## Gene Ontology
Function: glutathione metabolic process; protein urmylation; regulation of nitrogen utilization; cytosol; nitrate assimilation; response to aluminum ion; glutathione peroxidase activity; glutathione transferase activity; phosphoprotein binding; transcription corepressor activity; cytoplasmic sequestering of protein; cytoplasmic sequestering of transcription factor